Caption: Eph and Notch receptors are asymmetrically distributed from their ligands at cell-cell contacts. Activation of both of these receptors can promote actin reorganization generating the tension needed to form separate clusters as suggested by the DITH. Also, ADAM metalloproteases can modulate these signaling pathways by cleaving ephrin and Notch extracellular domains. Reverse signaling through ephrin-Bs activate a JAK2/STAT/JNK pathway and inhibit cadherin-dependent adhesion strength resulting in tissue separation as proposed by the DAH. Initiation of Notch signaling causes cleavage of the intracellular domain by γ-secretase allowing for it to translocate to the nucleus and act as a transcription factor for cell fate pathways. Notch can directly affect Eph/ephrin signaling by modifying ephrin-B1 protein expression, initiating crosstalk between these receptor families in the regulation of cell segregation and boundary formation.
Paper: Asymmetry at cell-cell interfaces direct cell sorting, boundary formation, and tissue morphogenesis. Rosa Ventrella, et al. Exp Cell Res. ;358(1):58-64. PMC5544567, Figure
Pathway figure: Asymmetry at cell-cell interfaces direct cell sorting, boundary formation, and tissue morphogenesis
